MNXR205183: reaction in the MetaNetX namespace

Reaction: CMP + ganglioside GM1 = CMP-N-acetyl-beta-neuraminate + Ganglioside GA1 (d18:1/12:0)
Not balanced or not checked.
Compounds:
- CMP (MNXM1103302; chebi:60377), C9H12N3O8P, charge -2, SMILES NC1=NC(=O)N([C@@H]2O[C@H](COP(=O)([O-])[O-])[C@@H](O)[C@H]2O)C=C1
- ganglioside GM1 (MNXM1563993; vmhM:gm1_hs), C56H95N3O31*, charge -1, SMILES [*]C(=O)N[C@@H](CO[C@@H]1O[C@H](CO)[C@@H](O[C@@H]2O[C@H](CO)[C@H](O[C@@H]3O[C@H](CO)[C@H](O)[C@H](O[C@@H]4O[C@H](CO)[C@H](O)[C@H](O)[C@H]4O)[C@H]3NC(C)=O)[C@H](O[C@]3(C(=O)[O-])C[C@H](O)[C@@H](NC(C)=O)[C@H]([C@H](O)[C@H](O)CO)O3)[C@H]2O)[C@H](O)[C@H]1O)[C@H](O)/C=C/CCCCCCCCCCCCC
- CMP-N-acetyl-beta-neuraminate (MNXM1103953; chebi:57812), C20H29N4O16P, charge -2, SMILES CC(=O)N[C@H]1[C@H]([C@H](O)[C@H](O)CO)O[C@](OP(=O)([O-])OC[C@H]2O[C@@H](N3C=CC(N)=NC3=O)[C@H](O)[C@@H]2O)(C(=O)[O-])C[C@@H]1O
- Ganglioside GA1 (d18:1/12:0) (MNXM1371859; hmdb:HMDB0004900), C56H102N2O23, charge 0, SMILES CCCCCCCCCCCCC/C=C/[C@@H](O)[C@H](CO[C@@H]1O[C@H](CO)[C@@H](O[C@@H]2O[C@H](CO)[C@H](O[C@@H]3O[C@H](CO)[C@H](O)[C@H](O[C@@H]4O[C@H](CO)[C@H](O)[C@H](O)[C@H]4O)[C@H]3NC(C)=O)[C@H](O)[C@H]2O)[C@H](O)C1O)NC(=O)CCCCCCCCCCC

The same reaction in each source database:
- VMH HMR_0820: CMP-N-acetyl-beta-neuraminate(2-) + gibberellin A1(1-) => h + CMP + ganglioside GM1
